One subsystem of iS_1188, a genome-scale metabolic model of Shigella flexneri 2a str. 2457T: 270 reactions and 7 genes (part 2 of 2).

- Hydrogen [extracellular space] <-> Hydrogen [periplasm]. Hydrogen transport via diffusion (extracellular to periplasm), encoded by phoE [S0310] or ompF [S0990] or ompN or ompC [S2429]. MetaNetX MNXR100495.
- Glycine [extracellular space] <-> Glycine [periplasm]. Glycine transport via diffusion (extracellular to periplasm), encoded by phoE [S0310] or ompF [S0990] or ompN or ompC [S2429]. MetaNetX MNXR100371.
- 3-hydroxycinnamic acid [extracellular space] <-> 3-hydroxycinnamic acid [periplasm]. 3-hydroxycinnamic acid transport via diffusion (extracellular to periplasm), encoded by phoE [S0310] or ompF [S0990] or ompN or ompC [S2429]. MetaNetX MNXR100571.
- GMP [extracellular space] <-> GMP [periplasm]. GMP transport via diffusion (extracellular to periplasm), encoded by ompN or ompC [S2429] or phoE [S0310] or ompF [S0990]. MetaNetX MNXR100386.
- Gamma-butyrobetaine [extracellular space] <-> Gamma-butyrobetaine [periplasm]. Gamma-butyrobetaine transport via diffusion (extracellular to periplasm), encoded by phoE [S0310] or ompF [S0990] or ompN or ompC [S2429]. Rhea 32838, 32837; MetaNetX MNXR100053.
- Guanosine [extracellular space] <-> Guanosine [periplasm]. Guanosine transport via diffusion (extracellular to periplasm), encoded by phoE [S0310] or ompF [S0990] or ompN or ompC [S2429]. MetaNetX MNXR100433.
- Mercury charged 2 [extracellular space] <-> Mercury charged 2 [periplasm]. Mercury (Hg+2) transport via diffusion (extracellular to periplasm), encoded by phoE [S0310] or ompF [S0990] or ompN or ompC [S2429]. Rhea 32815, 32817; MetaNetX MNXR100625.
- GDP [extracellular space] <-> GDP [periplasm]. GDP transport via diffusion (extracellular to periplasm), encoded by ompN or ompC [S2429] or ompF [S0990] or phoE [S0310]. MetaNetX MNXR100096.
- L-Homoserine [extracellular space] <-> L-Homoserine [periplasm]. L-homoserine transport via diffusion (extracellular to periplasm), encoded by phoE [S0310] or ompF [S0990] or ompN or ompC [S2429]. MetaNetX MNXR100678.
- L-Histidine [extracellular space] <-> L-Histidine [periplasm]. L-histidine transport via diffusion (extracellular to periplasm), encoded by phoE [S0310] or ompF [S0990] or ompN or ompC [S2429]. MetaNetX MNXR100649.
- 3-(3-hydroxy-phenyl)propionate [extracellular space] <-> 3-(3-hydroxy-phenyl)propionate [periplasm]. 3-(3-hydroxyphenyl)propionate transport via diffusion (extracellular to periplasm), encoded by ompF [S0990] or ompN or ompC [S2429] or phoE [S0310]. MetaNetX MNXR100697.
- Isethionic acid [extracellular space] <-> Isethionic acid [periplasm]. Isethionate transport via diffusion (extracellular to periplasm), encoded by phoE [S0310] or ompF [S0990] or ompN or ompC [S2429]. MetaNetX MNXR100881.
- Hexanoate (n-C6:0) [extracellular space] <-> Hexanoate (n-C6:0) [periplasm]. Hexanoate transport via diffusion (extracellular to periplasm), encoded by ompC [S2429] or phoE [S0310] or ompF [S0990] or ompN. MetaNetX MNXR100750.
- Hypoxanthine [extracellular space] <-> Hypoxanthine [periplasm]. Hypoxanthine transport via diffusion (extracellular to periplasm), encoded by phoE [S0310] or ompF [S0990] or ompN or ompC [S2429]. MetaNetX MNXR100749.
- H+ [extracellular space] <-> H+ [periplasm]. Proton transport via diffusion (extracellular to periplasm), encoded by ompF [S0990] or ompN or ompC [S2429] or phoE [S0310]. Rhea 34980, 34981; MetaNetX MNXR100765.
- Potassium [extracellular space] <-> Potassium [periplasm]. Potassium transport via diffusion (extracellular to periplasm), encoded by phoE [S0310] or ompF [S0990] or ompN or ompC [S2429]. Rhea 29463, 29464; MetaNetX MNXR100950.
- L-Lactate [extracellular space] <-> L-Lactate [periplasm]. L-lactate transport via diffusion (extracellular to periplasm), encoded by ompF [S0990] or ompN or ompC [S2429] or phoE [S0310]. Rhea 34989, 34988; MetaNetX MNXR100999.
- L-Idonate [extracellular space] <-> L-Idonate [periplasm]. L-idonate transport via diffusion (extracellular to periplasm), encoded by phoE [S0310] or ompF [S0990] or ompN or ompC [S2429]. MetaNetX MNXR100804.
- L-alanine-D-glutamate [extracellular space] <-> L-alanine-D-glutamate [periplasm]. L-alanyl-D-glutamate transport via diffusion (extracellular to periplasm), encoded by ompC [S2429] or ompN or phoE [S0310] or ompF [S0990]. Rhea 35127, 35128; MetaNetX MNXR101003.
- L-alanine-L-glutamate [extracellular space] <-> L-alanine-L-glutamate [periplasm]. L-alanyl-L-glutamate transport via diffusion (extracellular to periplasm), encoded by ompC [S2429] or ompN or phoE [S0310] or ompF [S0990]. Rhea 35136, 35137; MetaNetX MNXR101005.
- Lactose [extracellular space] <-> Lactose [periplasm]. Lactose transport via diffusion (extracellular to periplasm), encoded by phoE [S0310] or ompF [S0990] or ompN or ompC [S2429]. MetaNetX MNXR101027.
- L-Isoleucine [extracellular space] <-> L-Isoleucine [periplasm]. L-isoleucine transport via diffusion (extracellular to periplasm), encoded by phoE [S0310] or ompF [S0990] or ompN or ompC [S2429]. MetaNetX MNXR100824.
- IMP [extracellular space] <-> IMP [periplasm]. IMP transport via diffusion (extracellular to periplasm), encoded by phoE [S0310] or ompF [S0990] or ompN or ompC [S2429]. MetaNetX MNXR100831.
- Indole [extracellular space] <-> Indole [periplasm]. Indole transport via diffusion (extracellular to periplasm), encoded by phoE [S0310] or ompF [S0990] or ompN or ompC [S2429]. MetaNetX MNXR100836.
- L-Leucine [extracellular space] <-> L-Leucine [periplasm]. L-leucine transport via diffusion (extracellular to periplasm), encoded by phoE [S0310] or ompF [S0990] or ompN or ompC [S2429]. MetaNetX MNXR101057.
- Myo-Inositol [extracellular space] <-> Myo-Inositol [periplasm]. Inositol transport via diffusion (extracellular to periplasm), encoded by phoE [S0310] or ompF [S0990] or ompN or ompC [S2429]. Rhea 32867, 32869; MetaNetX MNXR100848.
- Lipoate [extracellular space] <-> Lipoate [periplasm]. Lipoate transport via diffusion (extracellular to periplasm), encoded by ompN or ompC [S2429] or ompF [S0990] or phoE [S0310]. Rhea 29755, 29758; MetaNetX MNXR101092.
- D-Gluconate [extracellular space] <-> D-Gluconate [periplasm]. D-gluconate transport via diffusion (extracellular to periplasm), encoded by phoE [S0310] or ompF [S0990] or ompN or ompC [S2429]. MetaNetX MNXR100210.
- D-Mannose [extracellular space] <-> D-Mannose [periplasm]. D-mannose transport via diffusion (extracellular to periplasm), encoded by phoE [S0310] or ompF [S0990] or ompN or ompC [S2429]. MetaNetX MNXR101402.
- D-Glucarate [extracellular space] <-> D-Glucarate [periplasm]. D-glucarate transport via diffusion (extracellular to periplasm), encoded by phoE [S0310] or ompF [S0990] or ompN or ompC [S2429]. Rhea 28477, 28476; MetaNetX MNXR100222.
- L-Lysine [extracellular space] <-> L-Lysine [periplasm]. L-lysine transport via diffusion (extracellular to periplasm), encoded by phoE [S0310] or ompF [S0990] or ompN or ompC [S2429]. MetaNetX MNXR101269.
- L-Lyxose [extracellular space] <-> L-Lyxose [periplasm]. L-Lyxose transport via diffusion (extracellular to periplasm), encoded by phoE [S0310] or ompF [S0990] or ompN or ompC [S2429]. MetaNetX MNXR101272.
- D-Glucuronate 1-phosphate [extracellular space] <-> D-Glucuronate 1-phosphate [periplasm]. D-glucuronate 1-phosphate transport via diffusion (extracellular to periplasm), encoded by phoE [S0310] or ompF [S0990] or ompN or ompC [S2429]. MetaNetX MNXR100231.
- D-Malate [extracellular space] <-> D-Malate [periplasm]. D-Malate transport via diffusion (extracellular to periplasm), encoded by ompC [S2429] or ompN or phoE [S0310] or ompF [S0990]. MetaNetX MNXR101341.
- Melibiose [extracellular space] <-> Melibiose [periplasm]. Melibiose transport via diffusion (extracellular to periplasm), encoded by phoE [S0310] or ompF [S0990] or ompN or ompC [S2429]. MetaNetX MNXR138589.
- Methanol [extracellular space] <-> Methanol [periplasm]. Methanol transport via diffusion (extracellular to periplasm), encoded by ompN or ompF [S0990] or ompC [S2429] or phoE [S0310]. Rhea 34873, 34872; MetaNetX MNXR101464.
- D-Methionine [extracellular space] <-> D-Methionine [periplasm]. D-methionine transport via diffusion (extracellular to periplasm), encoded by phoE [S0310] or ompF [S0990] or ompN or ompC [S2429]. Rhea 34913, 34912; MetaNetX MNXR101473.
- D-Glucuronate [extracellular space] <-> D-Glucuronate [periplasm]. D-glucuronat transport via diffusion (extracellular to periplasm), encoded by phoE [S0310] or ompF [S0990] or ompN or ompC [S2429]. MetaNetX MNXR100235.
- L-Methionine Sulfoxide [extracellular space] <-> L-Methionine Sulfoxide [periplasm]. L-methionine S-oxide diffusion (extracellular), encoded by phoE [S0310] or ompF [S0990] or ompN or ompC [S2429]. MetaNetX MNXR101483.
- L-methionine-R-sulfoxide [extracellular space] <-> L-methionine-R-sulfoxide [periplasm]. L-methionine R-oxide diffusion (extracellular), encoded by phoE [S0310] or ompF [S0990] or ompN or ompC [S2429]. MetaNetX MNXR138593.
- L-Methionine [extracellular space] <-> L-Methionine [periplasm]. L-methionine transport via diffusion (extracellular to periplasm), encoded by phoE [S0310] or ompF [S0990] or ompN or ompC [S2429]. MetaNetX MNXR101493.
- L-Malate [extracellular space] <-> L-Malate [periplasm]. Malate transport via diffusion (extracellular to periplasm), encoded by phoE [S0310] or ompF [S0990] or ompN or ompC [S2429]. MetaNetX MNXR101367.
- Magnesium [extracellular space] <-> Magnesium [periplasm]. Magnesium (Mg+2) transport via diffusion (extracellular to periplasm), encoded by phoE [S0310] or ompF [S0990] or ompN or ompC [S2429]. Rhea 29827, 29828; MetaNetX MNXR101507.
- D-Mannose 6-phosphate [extracellular space] <-> D-Mannose 6-phosphate [periplasm]. Mannose 6-phosphate transport via diffusion (extracellular to periplasm), encoded by phoE [S0310] or ompF [S0990] or ompN or ompC [S2429]. MetaNetX MNXR101385.
- Minocycline [extracellular space] <-> Minocycline [periplasm]. Minocycline transport via diffusion (extracellular to periplasm), encoded by ompN or ompC [S2429] or ompF [S0990] or phoE [S0310]. Rhea 35168, 35167; MetaNetX MNXR101582.
- 2(alpha-D-Mannosyl)-D-glycerate [extracellular space] <-> 2(alpha-D-Mannosyl)-D-glycerate [periplasm]. 2-O-alpha-mannosyl-D-glycerate transport via diffusion (extracellular to periplasm), encoded by phoE [S0310] or ompF [S0990] or ompN or ompC [S2429]. MetaNetX MNXR101395.
- D-Glucose [extracellular space] <-> D-Glucose [periplasm]. Glucose transport via diffusion (extracellular to periplasm), encoded by phoE [S0310] or ompF [S0990] or ompN or ompC [S2429]. MetaNetX MNXR100188.
- S-Methyl-L-methionine [extracellular space] <-> S-Methyl-L-methionine [periplasm]. S-methyl-L-methionine transport via diffusion (extracellular to periplasm), encoded by phoE [S0310] or ompF [S0990] or ompN or ompC [S2429]. MetaNetX MNXR101659.
- D-Mannitol [extracellular space] <-> D-Mannitol [periplasm]. Mannitol transport via diffusion (extracellular to periplasm), encoded by phoE [S0310] or ompF [S0990] or ompN or ompC [S2429]. MetaNetX MNXR101678.
- Manganese [extracellular space] <-> Manganese [periplasm]. Manganese (Mn+2) transport via diffusion (extracellular to periplasm), encoded by phoE [S0310] or ompF [S0990] or ompN or ompC [S2429]. Rhea 28702, 28699; MetaNetX MNXR101670.
- L-Glutamine [extracellular space] <-> L-Glutamine [periplasm]. L-glutamine transport via diffusion (extracellular to periplasm), encoded by phoE [S0310] or ompF [S0990] or ompN or ompC [S2429]. MetaNetX MNXR100259.
- Molybdate [extracellular space] <-> Molybdate [periplasm]. Molybdate transport via diffusion (extracellular to periplasm), encoded by phoE [S0310] or ompF [S0990] or ompN or ompC [S2429]. Rhea 34909, 34907; MetaNetX MNXR101690.
- Sodium [extracellular space] <-> Sodium [periplasm]. Sodium transport via diffusion (extracellular to periplasm), encoded by phoE [S0310] or ompF [S0990] or ompN or ompC [S2429]. Rhea 34963, 34966; MetaNetX MNXR101804.
- Ammonium [extracellular space] <-> Ammonium [periplasm]. Ammonia transport via diffusion (extracellular to periplasm), encoded by phoE [S0310] or ompF [S0990] or ompN or ompC [S2429]. Rhea 28749, 28748; MetaNetX MNXR101950.
- Methanesulfonate [extracellular space] <-> Methanesulfonate [periplasm]. Methanesulfonate transport via diffusion (extracellular to periplasm), encoded by phoE [S0310] or ompF [S0990] or ompN or ompC [S2429]. MetaNetX MNXR101742.
- Nickel [extracellular space] <-> Nickel [periplasm]. Nickel transport via diffusion (extracellular to periplasm), encoded by phoE [S0310] or ompF [S0990] or ompN or ompC [S2429]. Rhea 29833, 29831; MetaNetX MNXR101958.
- Nitrous oxide [extracellular space] <-> Nitrous oxide [periplasm]. Nitrious oxide transport via diffusion (extracellular to periplasm), encoded by phoE [S0310] or ompF [S0990] or ompN or ompC [S2429]. MetaNetX MNXR101797.
- Nicotinate [extracellular space] <-> Nicotinate [periplasm]. Nicotinic acid transport via diffusion (extracellular to periplasm), encoded by phoE [S0310] or ompF [S0990] or ompN or ompC [S2429]. MetaNetX MNXR101808.
- NMN [extracellular space] <-> NMN [periplasm]. NMN transport via diffusion (extracellular to periplasm), encoded by phoE [S0310] or ompF [S0990] or ompN or ompC [S2429]. Rhea 28485, 28483; MetaNetX MNXR101972.
- Nitrite [extracellular space] <-> Nitrite [periplasm]. Nitrite transport via diffusion (extracellular to periplasm), encoded by phoE [S0310] or ompF [S0990] or ompN or ompC [S2429]. Rhea 28983, 28986; MetaNetX MNXR101912.
- Nitrate [extracellular space] <-> Nitrate [periplasm]. Nitrate transport via diffusion (extracellular to periplasm), encoded by ompN or phoE [S0310] or ompF [S0990] or ompC [S2429]. Rhea 34924, 34926; MetaNetX MNXR101992.
- Nitric oxide [extracellular space] <-> Nitric oxide [periplasm]. Nitric oxide transport via diffusion (extracellular to periplasm), encoded by phoE [S0310] or ompF [S0990] or ompN or ompC [S2429]. MetaNetX MNXR101998.
- Ornithine [extracellular space] <-> Ornithine [periplasm]. Ornithine transport via diffusion (extracellular to periplasm), encoded by phoE [S0310] or ompF [S0990] or ompN or ompC [S2429]. MetaNetX MNXR102223.
- Orotate [extracellular space] <-> Orotate [periplasm]. Orotate transport via diffusion (extracellular to periplasm), encoded by ompC [S2429] or ompN or ompF [S0990] or phoE [S0310]. MetaNetX MNXR102230.
- Phenylacetaldehyde [extracellular space] <-> Phenylacetaldehyde [periplasm]. Phenethylacetaldehyde transport via diffusion (extracellular to periplasm), encoded by phoE [S0310] or ompF [S0990] or ompN or ompC [S2429]. MetaNetX MNXR102312.
- Phenethylamine [extracellular space] <-> Phenethylamine [periplasm]. Phenethylamine transport via diffusion (extracellular to periplasm), encoded by phoE [S0310] or ompF [S0990] or ompN or ompC [S2429]. Rhea 29745, 29744; MetaNetX MNXR102462.
- L-Phenylalanine [extracellular space] <-> L-Phenylalanine [periplasm]. L-phenylalanine transport via diffusion (extracellular to periplasm), encoded by phoE [S0310] or ompF [S0990] or ompN or ompC [S2429]. Rhea 27952, 27951; MetaNetX MNXR102637.
- Phosphate [extracellular space] <-> Phosphate [periplasm]. Phosphate transport via diffusion (extracellular to periplasm), encoded by phoE [S0310] or ompF [S0990] or ompN or ompC [S2429]. Rhea 32824, 32826; MetaNetX MNXR102871.
- L-Prolinylglycine [extracellular space] <-> L-Prolinylglycine [periplasm]. L-Prolinylglycine transport via diffusion (extracellular to periplasm), encoded by phoE [S0310] or ompF [S0990] or ompN or ompC [S2429]. MetaNetX MNXR103191.
- L-Proline [extracellular space] <-> L-Proline [periplasm]. L-proline transport via diffusion (extracellular to periplasm), encoded by ompN or ompC [S2429] or phoE [S0310] or ompF [S0990]. MetaNetX MNXR103213.
- Psicoselysine [extracellular space] <-> Psicoselysine [periplasm]. Psicoselysine transporter via diffusion (extracellular), encoded by ompC [S2429] or ompN or phoE [S0310] or ompF [S0990]. Rhea 28450, 28453; MetaNetX MNXR103228.
- (R)-Pantothenate [extracellular space] <-> (R)-Pantothenate [periplasm]. Pantothenate transport via diffusion (extracellular to periplasm), encoded by phoE [S0310] or ompF [S0990] or ompN or ompC [S2429]. Rhea 34978, 34975; MetaNetX MNXR103051.
- O-Phospho-L-serine [extracellular space] <-> O-Phospho-L-serine [periplasm]. Phospho-L-serine transport via diffusion (extracellular to periplasm), encoded by phoE [S0310] or ompF [S0990] or ompN or ompC [S2429]. MetaNetX MNXR103246.
- Propanal [extracellular space] <-> Propanal [periplasm]. Propanal transport via diffusion (extracellular to periplasm), encoded by phoE [S0310] or ompF [S0990] or ompN or ompC [S2429]. MetaNetX MNXR103071.
- Propionate (n-C3:0) [extracellular space] <-> Propionate (n-C3:0) [periplasm]. Propionate transport via diffusion, encoded by ompN or ompF [S0990] or ompC [S2429] or phoE [S0310]. MetaNetX MNXR103094.
- Putrescine [extracellular space] <-> Putrescine [periplasm]. Putrescine transport via diffusion (extracellular to periplasm), encoded by phoE [S0310] or ompF [S0990] or ompN or ompC [S2429]. MetaNetX MNXR103339.
- Phenylpropanoate [extracellular space] <-> Phenylpropanoate [periplasm]. 3-phenylpropionate transport via diffusion (extracellular to periplasm), encoded by phoE [S0310] or ompF [S0990] or ompN or ompC [S2429]. Rhea 29748, 29750; MetaNetX MNXR103136.
- Phosphonate [extracellular space] <-> Phosphonate [periplasm]. Phosphonate transport via diffusion (extracellular to periplasm), encoded by phoE [S0310] or ompF [S0990] or ompN or ompC [S2429]. MetaNetX MNXR103151.
- Pyridoxamine [extracellular space] <-> Pyridoxamine [periplasm]. Pyridoxamine transport via diffusion (extracellular), encoded by ompC [S2429] or ompF [S0990] or ompN or phoE [S0310]. Rhea 28468, 28467; MetaNetX MNXR103358.
- Pyridoxine [extracellular space] <-> Pyridoxine [periplasm]. Pyridoxine transport via diffusion (extracellular), encoded by ompC [S2429] or ompF [S0990] or ompN or phoE [S0310]. Rhea 28472, 28470; MetaNetX MNXR103364.
- Pyridoxal [extracellular space] <-> Pyridoxal [periplasm]. Pyridoxal transport via diffusion (extracellular), encoded by ompC [S2429] or ompF [S0990] or ompN or phoE [S0310]. Rhea 28462, 28465; MetaNetX MNXR103370.
- Alpha-D-Ribose 5-phosphate [extracellular space] <-> Alpha-D-Ribose 5-phosphate [periplasm]. Ribose 5-phosphate transport via diffusion (extracellular to periplasm), encoded by phoE [S0310] or ompF [S0990] or ompN or ompC [S2429]. MetaNetX MNXR103411.
- Pyruvate [extracellular space] <-> Pyruvate [periplasm]. Pyruvate transport via diffusion (extracellular to periplasm), encoded by phoE [S0310] or ompF [S0990] or ompN or ompC [S2429]. MetaNetX MNXR103384.
- Quinate [extracellular space] <-> Quinate [periplasm]. Quinate transport via diffusion (extracellular to periplasm), encoded by ompC [S2429] or ompN or phoE [S0310] or ompF [S0990]. Rhea 35197, 35195; MetaNetX MNXR103397.
- D-Ribose [extracellular space] <-> D-Ribose [periplasm]. Ribose transport via diffusion (extracellular to periplasm), encoded by phoE [S0310] or ompF [S0990] or ompN or ompC [S2429]. MetaNetX MNXR104036.
- D-Sorbitol [extracellular space] <-> D-Sorbitol [periplasm]. D-sorbitol transport via diffusion (extracellular to periplasm), encoded by phoE [S0310] or ompF [S0990] or ompN or ompC [S2429]. MetaNetX MNXR104288.
- L-Rhamnose [extracellular space] <-> L-Rhamnose [periplasm]. L-rhamnose transport via diffusion (extracellular to periplasm), encoded by ompC [S2429] or phoE [S0310] or ompF [S0990] or ompN. Rhea 34995, 34998; MetaNetX MNXR104042.
- Superoxide anion [extracellular space] <-> Superoxide anion [periplasm]. Superoxide anion transport via diffusion (extracellular to periplasm), encoded by ompN or ompC [S2429] or phoE [S0310] or ompF [S0990]. MetaNetX MNXR102089.
- O2 [extracellular space] <-> O2 [periplasm]. Oxygen transport via diffusion (extracellular to periplasm), encoded by phoE [S0310] or ompF [S0990] or ompN or ompC [S2429]. MetaNetX MNXR102090.
- Selenate [extracellular space] <-> Selenate [periplasm]. Selenate transport via diffusion (extracellular to periplasm), encoded by ompN or ompF [S0990] or ompC [S2429] or phoE [S0310]. Rhea 34889, 34887; MetaNetX MNXR104327.
- L-Serine [extracellular space] <-> L-Serine [periplasm]. L-serine transport via diffusion (extracellular to periplasm), encoded by phoE [S0310] or ompF [S0990] or ompN or ompC [S2429]. Rhea 35033, 35034; MetaNetX MNXR104354.
- Shikimate [extracellular space] <-> Shikimate [periplasm]. Shikimate transport via diffusion (extracellular to periplasm), encoded by phoE [S0310] or ompF [S0990] or ompN or ompC [S2429]. MetaNetX MNXR104394.
- Sucrose [extracellular space] <-> Sucrose [periplasm]. Sucrose transport transport via diffusion (extracellular to periplasm), encoded by phoE [S0310] or ompF [S0990] or ompN or ompC [S2429]. MetaNetX MNXR104641.
- Selenite [extracellular space] <-> Selenite [periplasm]. Selenite transport via diffusion (extracellular to periplasm), encoded by ompN or ompF [S0990] or ompC [S2429] or phoE [S0310]. Rhea 34894, 34891; MetaNetX MNXR104325.
- Sulfur dioxide [extracellular space] <-> Sulfur dioxide [periplasm]. SO2 transport via diffusion (extracellular to periplasm), encoded by phoE [S0310] or ompF [S0990] or ompN or ompC [S2429]. MetaNetX MNXR104456.
- Octanoate (n-C8:0) [extracellular space] <-> Octanoate (n-C8:0) [periplasm]. Octanoate transport via diffusion (extracellular to periplasm), encoded by phoE [S0310] or ompF [S0990] or ompN or ompC [S2429]. Rhea 29761, 29762; MetaNetX MNXR99126.
- Sulfoacetate [extracellular space] <-> Sulfoacetate [periplasm]. Sulfoaceate transport via diffusion (extracellular to periplasm), encoded by ompN or ompC [S2429] or phoE [S0310] or ompF [S0990]. MetaNetX MNXR104646.
- Sulfite [extracellular space] <-> Sulfite [periplasm]. Sulfite transport via diffusion (extracellular to periplasm), encoded by phoE [S0310] or ompF [S0990] or ompN or ompC [S2429]. MetaNetX MNXR104460.
- Sulfate [extracellular space] <-> Sulfate [periplasm]. Sulfate transport via diffusion (extracellular to periplasm), encoded by phoE [S0310] or ompF [S0990] or ompN or ompC [S2429]. Rhea 34983, 34984; MetaNetX MNXR104469.
- Spermidine [extracellular space] <-> Spermidine [periplasm]. Spermidine transport via diffusion (extracellular to periplasm), encoded by phoE [S0310] or ompF [S0990] or ompN or ompC [S2429]. Rhea 35040, 35039; MetaNetX MNXR104495.
- D-tartrate [extracellular space] <-> D-tartrate [periplasm]. D-tartrate transport via diffusion (extracellular to periplasm), encoded by ompN or ompC [S2429] or phoE [S0310] or ompF [S0990]. Rhea 35199, 35200; MetaNetX MNXR104722.
- L-tartrate [extracellular space] <-> L-tartrate [periplasm]. Tartrate transport via diffusion (extracellular to periplasm), encoded by phoE [S0310] or ompF [S0990] or ompN or ompC [S2429]. MetaNetX MNXR104724.
- Taurine [extracellular space] <-> Taurine [periplasm]. Taurine transport via diffusion (extracellular to periplasm), encoded by phoE [S0310] or ompF [S0990] or ompN or ompC [S2429]. MetaNetX MNXR104733.
- Thiocyanate [extracellular space] <-> Thiocyanate [periplasm]. Thiocyanate transport via diffusion (extracellular to periplasm), encoded by phoE [S0310] or ompF [S0990] or ompN or ompC [S2429]. MetaNetX MNXR104749.
- Succinate [extracellular space] <-> Succinate [periplasm]. Succinate transport via diffusion (extracellular to periplasm), encoded by phoE [S0310] or ompF [S0990] or ompN or ompC [S2429]. MetaNetX MNXR104619.
- Thymidine [extracellular space] <-> Thymidine [periplasm]. Thymidine transport via diffusion (extracellular to periplasm), encoded by phoE [S0310] or ompF [S0990] or ompN or ompC [S2429]. MetaNetX MNXR104821.
- Thiamin [extracellular space] <-> Thiamin [periplasm]. Thiamine transport via diffusion (extracellular to periplasm), encoded by phoE [S0310] or ompF [S0990] or ompN or ompC [S2429]. MetaNetX MNXR131128.
- L-Threonine O-3-phosphate [extracellular space] <-> L-Threonine O-3-phosphate [periplasm]. Phospho-L-threonine transport via diffusion (extracellular to periplasm), encoded by phoE [S0310] or ompF [S0990] or ompN or ompC [S2429]. MetaNetX MNXR104845.
- L-Threonine [extracellular space] <-> L-Threonine [periplasm]. L-threonine transport via diffusion (extracellular to periplasm), encoded by phoE [S0310] or ompF [S0990] or ompN or ompC [S2429]. Rhea 35022, 35020; MetaNetX MNXR104852.
- Trehalose [extracellular space] <-> Trehalose [periplasm]. Trehalose transport via diffusion (extracellular to periplasm), encoded by phoE [S0310] or ompF [S0990] or ompN or ompC [S2429]. Rhea 17631, 17632; MetaNetX MNXR104933.
- Thymine [extracellular space] <-> Thymine [periplasm]. Thymine transport via diffusion (extracellular to periplasm), encoded by ompF [S0990] or ompN or ompC [S2429] or phoE [S0310]. MetaNetX MNXR104853.
- Trimethylamine N-oxide [extracellular space] <-> Trimethylamine N-oxide [periplasm]. Trimethylamine N-oxide transport via diffusion (extracellular to periplasm), encoded by phoE [S0310] or ompF [S0990] or ompN or ompC [S2429]. MetaNetX MNXR104882.
- L-Tryptophan [extracellular space] <-> L-Tryptophan [periplasm]. L-tryptophan transport via diffusion (extracellular to periplasm), encoded by phoE [S0310] or ompF [S0990] or ompN or ompC [S2429]. MetaNetX MNXR104949.
- Thiosulfate [extracellular space] <-> Thiosulfate [periplasm]. Thiosulfate transport via diffusion (extracellular to periplasm), encoded by phoE [S0310] or ompF [S0990] or ompN or ompC [S2429]. Rhea 32808, 32810; MetaNetX MNXR104966.
- Trimethylamine [extracellular space] <-> Trimethylamine [periplasm]. Trimethylamine transport via diffusion (extracellular to periplasm), encoded by phoE [S0310] or ompF [S0990] or ompN or ompC [S2429]. MetaNetX MNXR104884.
- UDPgalactose [extracellular space] <-> UDPgalactose [periplasm]. UDPgalactose transport via diffusion (extracellular to periplasm), encoded by phoE [S0310] or ompF [S0990] or ompN or ompC [S2429]. MetaNetX MNXR105061.
- UDP-D-glucuronate [extracellular space] <-> UDP-D-glucuronate [periplasm]. UDP-D-glucuronate transport via diffusion (extracellular to periplasm), encoded by phoE [S0310] or ompF [S0990] or ompN or ompC [S2429]. MetaNetX MNXR105066.
- Tetracycline [extracellular space] <-> Tetracycline [periplasm]. Tetracycline transport via diffusion (extracellular to periplasm), encoded by ompN or ompC [S2429] or ompF [S0990] or phoE [S0310]. Rhea 35242, 35240; MetaNetX MNXR104976.
- Tungstate [extracellular space] <-> Tungstate [periplasm]. Tungstate transport via diffusion (extracellular to periplasm), encoded by ompC [S2429] or ompN or phoE [S0310] or ompF [S0990]. Rhea 32842, 32841; MetaNetX MNXR104979.
- UDPglucose [extracellular space] <-> UDPglucose [periplasm]. UDPglucose transport via diffusion (extracellular to periplasm), encoded by phoE [S0310] or ompF [S0990] or ompN or ompC [S2429]. MetaNetX MNXR143086.
- Tyramine [extracellular space] <-> Tyramine [periplasm]. Tyramine transport via diffusion (extracellular to periplasm), encoded by phoE [S0310] or ompF [S0990] or ompN or ompC [S2429]. MetaNetX MNXR104985.
- Phosphotyrosine [extracellular space] <-> Phosphotyrosine [periplasm]. Phopho-L-tyrosine transport via diffusion (extracellular to periplasm), encoded by ompC [S2429] or phoE [S0310] or ompF [S0990] or ompN. MetaNetX MNXR104999.
- L-Tyrosine [extracellular space] <-> L-Tyrosine [periplasm]. L-tyrosine transport via diffusion (extracellular to periplasm), encoded by phoE [S0310] or ompF [S0990] or ompN or ompC [S2429]. MetaNetX MNXR105002.
- UMP [extracellular space] <-> UMP [periplasm]. UMP transport via diffusion (extracellular to periplasm), encoded by ompF [S0990] or ompN or ompC [S2429] or phoE [S0310]. Rhea 27927, 27929; MetaNetX MNXR105127.
- UDP-N-acetyl-D-glucosamine [extracellular space] <-> UDP-N-acetyl-D-glucosamine [periplasm]. UDP-N-acetyl-D-glucosamine transport via diffusion (extracellular to periplasm), encoded by phoE [S0310] or ompF [S0990] or ompN or ompC [S2429]. MetaNetX MNXR105021.
- Uracil [extracellular space] <-> Uracil [periplasm]. Uracil transport via diffusion (extracellular to periplasm), encoded by phoE [S0310] or ompF [S0990] or ompN or ompC [S2429]. Rhea 27320, 28622; MetaNetX MNXR105147.
- Urea [extracellular space] <-> Urea [periplasm]. Urea transport via diffusion (extracellular to periplasm), encoded by phoE [S0310] or ompF [S0990] or ompN or ompC [S2429]. Rhea 32802, 32799; MetaNetX MNXR105156.
- UDP-N-acetyl-D-galactosamine [extracellular space] <-> UDP-N-acetyl-D-galactosamine [periplasm]. UDP-N-acetyl-D-galactosamine transport via diffusion (extracellular to periplasm), encoded by phoE [S0310] or ompF [S0990] or ompN or ompC [S2429]. MetaNetX MNXR105046.
- L-Valine [extracellular space] <-> L-Valine [periplasm]. L-valine transport via diffusion (extracellular to periplasm), encoded by phoE [S0310] or ompF [S0990] or ompN or ompC [S2429]. Rhea 29706, 29703; MetaNetX MNXR105190.
- Xanthine [extracellular space] <-> Xanthine [periplasm]. Xanthine transport via diffusion (extracellular to periplasm), encoded by phoE [S0310] or ompF [S0990] or ompN or ompC [S2429]. MetaNetX MNXR105226.
- Xanthosine 5'-phosphate [extracellular space] <-> Xanthosine 5'-phosphate [periplasm]. XMP transport via diffusion (extracellular to periplasm), encoded by phoE [S0310] or ompF [S0990] or ompN or ompC [S2429]. MetaNetX MNXR105231.
- Xanthosine [extracellular space] <-> Xanthosine [periplasm]. Xanthosine transport via diffusion (extracellular to periplasm), encoded by phoE [S0310] or ompF [S0990] or ompN or ompC [S2429]. MetaNetX MNXR105247.
- L-Xylulose [extracellular space] <-> L-Xylulose [periplasm]. L-xylulose transport via diffusion (extracellular to periplasm), encoded by phoE [S0310] or ompF [S0990] or ompN or ompC [S2429]. MetaNetX MNXR138931.
- D-Xylose [extracellular space] <-> D-Xylose [periplasm]. D-xylose transport via diffusion (extracellular to periplasm), encoded by phoE [S0310] or ompF [S0990] or ompN or ompC [S2429]. MetaNetX MNXR105270.
- Zinc [extracellular space] <-> Zinc [periplasm]. Zinc (Zn+2) transport via diffusion (extracellular to periplasm), encoded by phoE [S0310] or ompF [S0990] or ompN or ompC [S2429]. Rhea 29353, 29351; MetaNetX MNXR105280.
- H2O [extracellular space] <-> H2O [periplasm]. H2O transport via diffusion (extracellular to periplasm), encoded by thrL [S0001] or ompA [S1023] or ompL or ompC [S2429] or phoE [S0310] or ompN or ompF [S0990]. Rhea 29668, 29669; MetaNetX MNXR98641.

Subsystem: Transport, Outer Membrane Porin